MNXR148942: Enoyl-[acyl-carrier-protein] reductase (NADH) (C12:0 forming)(mitochondrial)

Reaction: NADH (MNXM10) + trans-Dodec-2-enoyl-[acp] (MNXM728708) = Dodecanoyl-[acyl-carrier protein] (MNXM726234) + NAD(+) (MNXM8)
Not balanced or not checked.
EC numbers: 1.3.1.9 (enoyl-[acyl-carrier-protein] reductase (NADH)); 2.3.1.-

The same reaction in each source database:
- BiGG EAR120_m (Enoyl-[acyl-carrier-protein] reductase (NADH) (C12:0 forming)(mitochondrial)): Dodecanoyl-ACP (n-C12:0ACP) + Nicotinamide adenine dinucleotide = H+ + Nicotinamide adenine dinucleotide - reduced + Trans-Dodec-2-enoyl-[acyl-carrier protein]
- BiGG EAR120x (Enoyl-[acyl-carrier-protein] reductase (NADH) (n-C12:0)): Dodecanoyl-ACP (n-C12:0ACP) + Nicotinamide adenine dinucleotide = H+ + Nicotinamide adenine dinucleotide - reduced + Trans-Dodec-2-enoyl-[acyl-carrier protein]
- BiGG EAR120x_1 (Enoyl-[acyl-carrier-protein] reductase (NADH) (n-C12:0)): Dodecanoyl-ACP (n-C12:0ACP) + Nicotinamide adenine dinucleotide = H+ + Nicotinamide adenine dinucleotide - reduced + Trans-Dodec-2-enoyl-[acyl-carrier protein]
- KEGG R04724 (dodecanoyl-[acp]:NAD+ trans-2-oxidoreductase): Dodecanoyl-[acyl-carrier protein] + NAD+ <=> trans-Dodec-2-enoyl-[acp] + NADH + H+
